Organism: Homo sapiens

Ligands in cell-cell communication lists:
- CD47 (Leukocyte surface antigen CD47): listed by Baccin 2019 (via LIANA), CellPhoneDB v5, Cellinker (via LIANA), ConnectomeDB2025, ICELLNET (via LIANA), ICELLNET v2, LIANA consensus, NicheNet v2, connectomeDB2020; ligand-receptor; plasma membrane ligand; inferred from the human pair; PMID 23602662, 17070842, 15294972, 10572074
- SFTPD (Pulmonary surfactant-associated protein D): listed by CellTalkDB, Cellinker (via LIANA), ConnectomeDB2025, ICELLNET v2, LIANA consensus, LRdb, NicheNet v2, connectomeDB2020; secreted ligand; PMID 22511785, 14531999
- VEGFA (Vascular endothelial growth factor A, long form): listed by CellTalkDB, LIANA consensus, LRdb, OmniPath ligrecextra, Ramilowski 2015, iTALK; putative; growth factor; PMID 32196115
- VWF (von Willebrand factor): listed by CellTalkDB, LIANA consensus, LRdb, OmniPath ligrecextra, Ramilowski 2015, iTALK; putative; PMID 32196115
- PAPLN (Papilin): listed by LRdb, NicheNet v2, OmniPath ligrecextra, Ramilowski 2015, iTALK; putative
- CGA (Glycoprotein hormones alpha chain): listed by LRdb, OmniPath ligrecextra, Ramilowski 2015, iTALK; putative
- CSF1 (Macrophage colony-stimulating factor 1): listed by CellPhoneDB (via LIANA), CellTalkDB, LIANA consensus, NicheNet v2; PMID 32103204
- CGB3 (Choriogonadotropin subunit beta 3): listed by LRdb, OmniPath ligrecextra
- CGB8: listed by Ramilowski 2015, iTALK; putative
- CHL1 (Neural cell adhesion molecule L1-like protein): listed by Cellinker (via LIANA), NicheNet v2
- LRPAP1 (Alpha-2-macroglobulin receptor-associated protein): listed by Cellinker (via LIANA), NicheNet v2
- TPSG1 (Tryptase gamma): listed by Cellinker (via LIANA), NicheNet v2
- CD69 (Early activation antigen CD69): listed by Cellinker (via LIANA)
- SFTPA1 (Pulmonary surfactant-associated protein A1): listed by ConnectomeDB2025; inferred from the human pair; PMID 14531999
- THBS1 (Thrombospondin-1): listed by OmniPath ligrecextra
- TIGIT (T-cell immunoreceptor with Ig and ITIM domains): listed by NicheNet v2

Receptor: SIRPA
Protein name: Tyrosine-protein phosphatase non-receptor type substrate 1